MNXR143302: Palmitoyl-lipoteichoic acid synthesis (n=24), linked, glucose substituted

Reaction: 24 UDP + Palmitoyllipoteichoic acid (n=24) = 24 UDP-alpha-D-glucose + Palmitoyllipoteichoic acid (n=24)
Not balanced or not checked.
Compounds:
- UDP (MNXM1102128; chebi:58223), C9H11N2O12P2, charge -3, SMILES O=C1C=CN([C@@H]2O[C@H](COP(=O)([O-])OP(=O)([O-])[O-])[C@@H](O)[C@H]2O)C(=O)N1
- Palmitoyllipoteichoic acid (n=24) (MNXM149155; biggM:palmiluc24)
- UDP-alpha-D-glucose (MNXM1364019; chebi:58885), C15H22N2O17P2, charge -2, SMILES O=C1C=CN([C@@H]2O[C@H](COP(=O)([O-])OP(=O)([O-])O[C@H]3O[C@H](CO)[C@@H](O)[C@H](O)[C@H]3O)[C@@H](O)[C@H]2O)C(=O)N1
- Palmitoyllipoteichoic acid (n=24) (MNXM149156; biggM:palminsu24)

The same reaction in each source database:
- BiGG PLTAS (Palmitoyl-lipoteichoic acid synthesis (n=24), linked, glucose substituted): 24 UDP C9H11N2O12P2 + Palmitoyllipoteichoic acid (n=24) = 24 UDPglucose + Palmitoyllipoteichoic acid (n=24)
